Organism: Chloroflexus aggregans (strain MD-66 / DSM 9485)

Member: Cobyric acid synthase, gene cobQ (Cagg_1259), UniProt B8G7Y8
  Function: Catalyzes amidations at positions B, D, E, and G on adenosylcobyrinic A,C-diamide. NH(2) groups are provided by glutamine, and one molecule of ATP is hydrogenolyzed for each amidation.
  Evidence for the pathway: by sequence model

Pathway: adenosylcobalamin biosynthesis (cofactor biosynthesis) in Chloroflexus aggregans (strain MD-66 / DSM 9485).
